Complex: Kinetochore SKA complex
Organism: Homo sapiens
Complex Portal accession: CPX-5642
Also called: Dam1 complex homologue; SKA1 complex
Assembly: Heterotrimer

A microtubule-binding subcomplex of the outer kinetochore that is essential for proper chromosome segregation.

Properties: A W-shaped dimer of coiled coils, formed by interactions between SKA1, SKA2, and SKA3. The C-terminal domains of SKA1 and SKA3 protrude and may bind microtubules

Gene Ontology: kinetochore (GO:0000776)

Components:
1. SKA3 (Spindle and kinetochore-associated protein 3, UniProt Q8IX90), 1 copy
2. SKA2 (Spindle and kinetochore-associated protein 2, UniProt Q8WVK7), 1 copy
3. SKA1 (SKA complex subunit 1, UniProt Q96BD8), 1 copy

PDB structures: 4aj5
hu.MAP: huMAP3_02347.1, huMAP3_00684.1
Evidence: physical interaction evidence used in manual assertion (ECO:0000353); intact:EBI-6960059
References: PMID 21633384, PMID 22483620